bisphenol F (part 1 of 14)
Homo sapiens, Comparative Toxicogenomics Database, MeSH C000611646

Bisphenol F results in increased expression of protein:
- AACS, AARS1, ABAT, ABCA6, ABCD1, ABCE1, ABCF1, ABCF2, ABHD10, ACAA1, ACAA2, ACACA, ACACB, ACAD10, ACAD9, ACADM, ACADS, ACADVL, ACAT1, ACAT2, ACBD5, ACLY, ACO1, ACO2, ACOT1, ACOT13, ACOX1, ACOX2, ACOX3, ACSF2, ACSL3, ACSL4, ACSL5, ACSS2, ACTB, ACTN1, ACTR2, ACTR3, ACY1, ADD1, ADH1B, ADH5, ADI1, ADIPOQ, AGFG1, AGPS, AHNAK, AHSG, AIFM1, AIFM2, AIMP2, AK2, AK3, AK4, AKAP12, AKR1A1, AKR1B1, AKR1C1, AKR1C2, AKR1C3, AKR7A2, ALDH18A1, ALDH1A2, ALDH1B1, ALDH1L1, ALDH1L2, ALDH2, ALDH3A2, ALDH4A1, ALDH5A1, ALDH6A1, ALDH7A1, ALDH9A1, ALDOA, ALDOC, ALG2, ALG5, ALYREF, AMDHD2, AMPD2, ANK2, ANO10, ANP32A, ANXA1, ANXA11, ANXA2, ANXA5, ANXA6, ANXA7, AOC3, AP1B1, AP1G1, AP1M1, AP3M1, APBB1IP, APEH, APMAP, APOC1, APOE, APRT, ARF4, ARFGAP1, ARFGEF2, ARFIP1, ARHGAP1, ARHGAP17, ARL1, ARL6IP5, ARL8B, ARPC2, ARPC5L, ARRB1, ASAH1, ASAP1, ASPA, ASS1, ATAD3A, ATAD3B, ATG7, ATP1A1, ATP2A2, ATP2B1, ATP5F1A, ATP5F1B, ATP5F1C, ATP5PB, ATP5PO, ATP6V0C, ATP6V1B2, ATP6V1C1, B2M, BABAM1, BAG2, BAG3, BAG6, BANF1, BASP1, BCAT1, BCAT2, BCCIP, BCLAF1, BLVRA, BLVRB, BSG, BST1, C19orf12, CA5B, CACNA2D1, CACYBP, CAD (PMID 34186270)
- CALB2, CALD1, CALR, CAMK2D, CAND1, CAP1, CAPG, CAPN2, CAPN5, CAPRIN1, CAPZA1, CAPZA2, CARS2, CAT, CAV1, CAV2, CAVIN1, CAVIN2, CAVIN3, CBR1, CCDC124, CCDC80, CCN1, CCT2, CCT3, CCT4, CCT5, CCT6A, CCT7, CCT8, CD151, CD248, CD36, CD44, CD47, CD59, CD63, CDC42, CDH13, CEP170, CERCAM, CES2, CFL1, CHCHD3, CHMP1A, CHMP2A, CHMP5, CHP1, CKAP4, CKAP5, CKB, CKMT2, CLIP1, CLPTM1, CLPX, CLTB, CMBL, CNBP, CNDP2, CNN2, CNN3, CNP, COL12A1, COL15A1, COL1A1, COL1A2, COL3A1, COL5A1, COL6A1, COL6A2, COL6A3, COMT, COPA, COPB1, COPE, COPS2, COPS3, COPS4, COPZ1, COQ9, CORO1B, COX4I1, COX6C, COX7C, COXFA4, CPNE3, CPQ, CPT1A, CPT2, CRAT, CRELD2, CRTAP, CRYZ, CS, CSAD, CSE1L, CSRP1, CTNNB1, CTPS1, CTSA, CTSB, CTSD, CTSK, CTTN, CUL4B, CYB5A, CYB5R1, CYC1, CYCS, CYP1B1, DAD1, DAG1, DAP3, DARS1, DBN1, DCAKD, DCN, DCPS, DCTN1, DCTN4, DCXR, DDAH2, DDRGK1, DDX1, DDX19B, DDX24, DDX39B, DDX6, DECR1, DERL1, DHCR24, DHCR7, DHRS11, DHX9, DLAT, DLD, DLST, DNAJA1, DNAJC10, DNAJC13, DNM1L, DPM1, DPM3, DPP3, DPP4, DPP7, DPY19L1, DPYSL2, DPYSL4, DRG1 (PMID 34186270)
- DVL2, DYNC1H1, DYNC1I2, EBP, ECH1, ECHDC1, ECHS1, ECI1, EEF1A1, EEF1D, EEF1E1-BLOC1S5, EEF2, EHD2, EIF1AX, EIF2A, EIF2B2, EIF2B4, EIF2S1, EIF2S2, EIF3B, EIF3E, EIF3H, EIF3K, EIF4A1, EIF4A3, EIF4G1, EIF4G2, EIF4H, EIF5, EIF6, ELMO2, ELMOD2, ELOVL5, EMC1, EMC7, EMILIN1, EML2, EML4, ENAH, ENO1, ENOSF1, EPB41L1, EPB41L3, EPDR1, EPHX1, EPRS1, EPS8, ERAP1, ERGIC3, ERI3, ERLIN1, ERLIN2, ERP29, ERP44, ESD, ETF1, ETFA, ETFB, ETFDH, EXOC5, FABP4, FADS1, FAF2, FAH, FAHD1, FAM114A2, FAP, FARSA, FARSB, FASN, FAU, FBL, FBLN2, FBN1, FDX1, FDXR, FECH, FH, FHL2, FKBP10, FKBP3, FKBP4, FKBP5, FKBP7, FKBP8, FKBP9, FLII, FLNA, FLNB, FLNC, FN1, FNTA, FSTL1, FUBP1, FUNDC2, FYCO1, G6PD, GALM, GANAB, GAPDH, GAR1, GART, GATD3B, GBE1, GBP1, GCDH, GCLC, GCLM, GCN1, GDI1, GFPT1, GFUS, GGCT, GGH, GLG1, GLRX3, GLS, GLUD1, GLUL, GMFB, GMPPB, GMPS, GNA11, GNAI1, GNAI2, GNAS, GNB2, GNPAT, GNPDA1, GNPNAT1, GNS, GOLPH3, GOLT1B, GOSR2, GOT2, GPAM, GPD1, GPD1L, GPNMB, GPX8, GREM1, GRHPR, GSDME, GSN, GSPT1, GSR, GSS, GSTM2, GSTZ1, GUK1 (PMID 34186270)
- GUSB, GYG1, GYPC, GYS1, H1-0, H1-2, H1-4, H1-5, H2AC20, H2AX, H2BC21, HACD3, HACL1, HACL2, HADH, HADHA, HADHB, HARS1, HBB, HDAC2, HDGF, HDHD2, HEBP2, HERC4, HEXB, HGS, HIBADH, HIBCH, HK2, HM13, HMGA1, HMGA2, HMGB2, HMGCL, HMGN2, HMOX1, HNRNPA2B1, HNRNPC, HNRNPD, HNRNPDL, HNRNPH3, HNRNPK, HNRNPM, HNRNPU, HNRNPUL1, HNRNPUL2, HP, HP1BP3, HPRT1, HSD17B10, HSD17B4, HSDL2, HSP90AA1, HSP90AB1, HSP90B1, HSPA1B, HSPA2, HSPA5, HSPA8, HSPB1, HSPD1, HSPH1, HTATIP2, HTRA1, HTRA2, HTT, HUWE1, HYOU1, IAH1, IARS1, IBA57, IDH1, IDH2, IDH3A, IDH3B, IDH3G, IDI1, IGF2BP1, IGF2BP3, IGF2R, IGFBP5, IKBIP, IKBKG, ILF3, IMMT, IMPA1, IMPDH2, INF2, IPO5, IPO7, IQGAP1, IRAG2, ITGA5, ITGB5, IVD, JAGN1, KCTD12, KHDRBS1, KHSRP, KRT1, KRT7, KRT8, KRT9, KTN1, KYAT3, LACTB2, LAMA4, LAMC1, LAMP2, LAMTOR1, LANCL2, LARP1, LARS1, LASP1, LDHA, LDHB, LDHD, LEMD2, LETM1, LGALS3BP, LGMN, LIMA1, LIPA, LIPE, LMAN1, LMCD1, LMNA, LMNB1, LMNB2, LNPEP, LNPK, LONP1, LOX, LOXL2, LPL, LPP, LRPAP1, LRPPRC, LRRFIP1, LSM4, LSS, LTA4H, LTBP1, LTBP2, LUC7L3, LYPLA1, LYPLA2, LZIC, MACROH2A1, MAGED2 (PMID 34186270)
- MAGT1, MAP1A, MAP1B, MAP1LC3B, MAP1S, MAP4, MAPRE3, MARCHF5, MARCKS, MARCKSL1, MARS1, MATR3, MAVS, MBNL1, MCAM, MCCC1, MCCC2, MCFD2, MDH1, MDH2, ME1, MECR, MESD, METAP2, MFAP2, MFF, MGLL, MGST1, MIA3, MICOS13, MICU1, MID1IP1, MINDY1, MLYCD, MMAB, MME, MMP14, MMP2, MMS19, MOCS1, MPP1, MPRIP, MRC2, MRPL19, MRPL22, MRPL28, MRPL37, MRPL39, MRPL41, MRPL44, MRPL45, MRPL49, MRPS11, MRPS17, MRPS18A, MRPS18B, MRPS23, MRPS9, MSMO1, MSN, MTAP, MTARC1, MTCH2, MTHFD1, MTHFD1L, MTOR, MTX1, MVD, MVP, MXRA7, MYADM, MYBBP1A, MYH14, MYH9, MYL12A, MYL6, MYL9, MYO1C, MYO1D, MYO6, MYOF, NADK2, NAMPT, NANS, NAP1L1, NBAS, NCBP1, NUCLEOLIN, NCLN, NDUFA10, NDUFA6, NDUFA9, NDUFB10, NDUFB11, NDUFB3, NDUFB5, NDUFB6, NDUFB7, NDUFB8, NDUFS1, NDUFS4, NDUFS7, NDUFV1, NEK9, NEXN, NFU1, NIBAN1, NIBAN2, NIT1, NIT2, NLN, NME1, NME1-NME2, NMT1, NMT2, NNT, NOL3, NOLC1, NOMO1, NOP56, NPC1, NPLOC4, NPM1, NPTN, NQO1, NQO2, NRBP1, NRCAM, NSFL1C, NT5DC1, NT5E, NTPCR, NUCB1, NUCB2, NUCKS1, NUDC, NUDT21, NUDT5, NUMA1, NUP205, NUP93, NUTF2, OGDH, OPA1, OPLAH, OSBP, OSBPL8, OSBPL9, OSTM1, OXCT1 (PMID 34186270)
- OXSM, P4HA1, P4HA2, P4HB, PA2G4, PABPC1, PABPC4, PABPN1, PAFAH1B1, PAICS, PAIP2, PALLD, PALM, PALM2AKAP2, PALMD, PALS2, PARP1, PC, PCBD1, PCCB, PCK1, PCK2, PCYOX1, PCYT2, PDCD6IP, PDE3B, PDHA1, PDHB, PDHX, PDIA3, PDIA4, PDIA6, PDK1, PDLIM1, PDLIM7, PDXK, PEA15, PEBP1, PFAS, PFDN2, PFDN4, PFKL, PFN2, PGD, PGK1, PGLS, PGM1, PGM2, PGRMC2, PHB1, PHB2, PHGDH, PICALM, PIN4, PITPNB, PITRM1, PKM, PLBD2, PLCD1, PLD3, PLEC, PLEKHO2, PLIN1, PLIN4, PLOD1, PLOD2, PLOD3, PLPP1, PLPP3, PLS3, PLXNB2, PMPCA, PMVK, PNPLA2, PNPT1, POFUT2, POGLUT1, POGLUT3, PON2, POR, POSTN, POTEE, PPIB, PPIL1, PPL, PPM1A, PPM1F, PPP1CB, PPP1R18, PPP1R1B, PPP2R1A, PPP2R2A, PPP3CA, PPP5C, PRCP, PRDX2, PRDX3, PRDX6, PREB, PREP, PRKACA, PRKAG1, PRKAR1A, PRKAR2A, PRKCA, PRKCSH, PRKRA, PRMT5, PRXL2A, PSAT1, PSIP1, PSMA3, PSMA4, PSMA5, PSMA6, PSMA7, PSMB1, PSMB2, PSMB5, PSMB6, PSMB7, PSMC1, PSMC4, PSMC5, PSMC6, PSMD10, PSMD14, PSMD3, PSMD6, PSMD7, PSME1, PSPC1, PTGES, PTGES2, PTGES3, PTGIS, PTGR1, PTMA, PTMS, PTPA, PTPN1, PTPN12, PTPN23, PUF60, PYGL, PYM1, QARS1, QDPR, QPRT, RAB11B (PMID 34186270)
- RAB12, RAB18, RAB23, RAB2A, RAB35, RAB3GAP1, RAB3GAP2, RAB6A, RABGGTA, RABL6, RAC1, RACK1, RAD23B, RAI14, RALA, RALY, RAN, RANBP1, RANBP6, RANGAP1, RAP1A, RARS1, RASA1, RBBP7, RBBP9, RBMS1, RCN1, RCN2, RDH13, RDX, RECQL, REEP3, REEP6, RELA, RETSAT, REXO2, RFTN1, RHEB, RHOC, RHOG, RIC8A, RMDN1, RNPEP, RO60, ROCK2, RPA1, RPL10, RPL11, RPL12, RPL13, RPL13A, RPL17, RPL18, RPL18A, RPL19, RPL21, RPL22, RPL23, RPL23A, RPL24, RPL26, RPL28, RPL3, RPL34, RPL35, RPL35A, RPL36A, RPL37, RPL38, RPL4, RPL5, RPL6, RPL7, RPL7A, RPLP0, RPN1, RPN2, RPS11, RPS13, RPS14, RPS15A, RPS16, RPS18, RPS19, RPS2, RPS24, RPS25, RPS27L, RPS3, RPS3A, RPS4X, RPS4Y1, RPS6, RPS7, RPS8, RPS9, RPSA, RRAS, RRAS2, RRM2B, RSL1D1, RSU1, RTCB, RUVBL1, S100A4, SACM1L, SAMHD1, SAR1A, SARS1, SCAMP3, SCAMP4, SCAMP5, SCARB2, SCD, SCO1, SCO2, SCP2, SCRN2, SDC2, SDCBP, SDHA, SDHB, SEC16A, SEC22B, SEC23A, SEC24D, SEC31A, SEC61A1, SEC61B, SEC62, SEC63, SELENBP1, SELENOF, SEPTIN2, SEPTIN9, SERBP1, SERPINB6, SERPINB9, SERPINH1, SET, SF3A2, SF3A3, SF3B4, SFPQ, SFXN3, SH3D19, SH3GL1, SH3PXD2A, SHMT1, SHMT2 (PMID 34186270)
- SIAE, SLC12A4, SLC16A7, SLC17A5, SLC1A5, SLC25A1, SLC25A20, SLC25A3, SLC25A46, SLC25A6, SLC27A3, SLC2A5, SLC35F6, SLC3A2, MASP2, SND1, SNRNP200, SNRNP70, SNRPB, SNRPB2, SNRPE, SNRPG, SNTB1, SNTB2, SNX3, SOD2, SORBS3, SORT1, SPAG9, SPCS1, SPCS2, SPTAN1, SPTBN1, SPTLC1, SQOR, SRI, SRPRA, SRR, SRRM2, SRSF10, SRSF6, SSB, SSBP1, SSR1, SSR3, SSR4, ST13, STAT1, STAU1, STBD1, STIM1, STK10, STK24, STMN1, STOM, STOML2, STRAP, STRIP1, STT3A, STX4, STX5, STX7, STXBP1, STXBP3, SUCLA2, SUCLG2, SUGT1, SULT1A1, SUOX, SUPT16H, SUPV3L1, SURF1, SYNCRIP, SYNM, SYNPO2, SYVN1, TAGLN, TAGLN2, TALDO1, TARDBP, TARS1, TBC1D17, TBCE, TCP1, TECR, TES, TF, TFAM, TFRC, TGFBI, TGM2, THBS1, THEM6, THOC5, THOP1, THRSP, THSD4, THY1, TIGAR, TIMM44, TK2, TKFC, TKT, TLN1, TM7SF2, TMED10, TMED5, TMED9, TMEM109, TMEM119, TMEM120A, CDC50A, TMEM43, TMEM87A, TMLHE, TMOD3, TMSB4X, TMT1A, TMX2, TNC, TNFAIP8, TNPO2, TNS1, TOLLIP, TOM1, TOR1AIP1, TP53RK, TPM1, TPM2, TPM3, TPM4, TPP1, TPT1, TRA2B, TRAP1, TRIM22, TRMT10C, TSFM, TSG101, TSN, TSPO, TST, TTC1, TTC38, TUBA1A, TUBB, TUBB2A, TUBB3, TUBB4B, TUFM (PMID 34186270)
- TWF2, TXN2, TXNL1, TXNRD1, TXNRD2, U2SURP, UBA1, UBA2, UBE2D3, UBFD1, UBLCP1, UBR4, UBTF, UCHL1, UFD1, UGDH, UGGT1, UMPS, UNC45A, UQCC1, UQCRB, UQCRC1, UQCRC2, UQCRFS1, UQCRQ, USP24, USP5, USP7, USP9X, UVRAG, VAC14, VAMP2, VAMP3, VAPA, VARS1, VAT1, VCAN, VCP, VDAC1, VDAC2, VDAC3, VKORC1L1, VPS11, VPS18, VPS26A, VPS26B, VPS50, VPS53, VTA1, VTI1B, WARS1, WASHC5, WDR11, WDR77, WFS1, WTAP, XPNPEP1, XPOT, XRCC5, XRCC6, YARS1, YARS2, YES1, YIPF5, YKT6, YWHAE, YWHAG, YWHAH, YWHAZ, ZC3H15, ZFR, ZNF207, ZW10, ZYX (PMID 34186270)
- CCND1, CCNE1, CDH2 (PMID 28808208)
- IL6, CXCL8 (PMID 39059691)
- CASP3 (PMID 39736419)
- CCND2 (PMID 37717640)
- DDIT3 (PMID 38134982)
- PGR (PMID 34831106)
- PPP3CB (PMID 34023961)

Bisphenol F results in increased expression of mRNA:
- ANGPT1, BRINP3, C10orf90, CBR3, CECR3, CRIP1, CYP51A1P1, DLL4, DLX2, EGR1, EGR4, FOSB, FOXA2, FOXQ1, GABRB1, GBX2, GJA4, HAND1, HEY1, HMX2, HTR5A, HTT-AS, INSM2, KCNMB2, KLF2, LINC02188, LPAR6, MIR425, MIR7-3HG, NOG, NR4A3, OPALIN, RBBP8NL, RHOJ, RNU6-1045P, SHISA3, SIX1, TCHH, TMT1A, TNFSF10 (PMID 33476716)
- AKT1, ALYREF, B4GALT5, BMPR2, BRD4, CLPTM1L, CSNK1G2, CSNK2A2, CTDSPL, DUS1L, EPN1, FBRSL1, GNAS, GSK3A, KCTD2, LIMK1, MARCKS, MPRIP, MXRA7, MYPOP, NT5DC2, OSBP, PMEPA1, PPDPF, RPS6KA4, SF3A2, SMAD4, TELO2, THBD, TIMP2, TRIM16L, TTL, VEGFB, WSB2, ZNF787 (PMID 38568856)
- ANO1, DEPTOR, DHRS3, DNAJB9, G0S2, GDPD5, MMP17, MYC, NPPC, NRTN, OLFM1, PEG10, PIM1, RNU7-24P, SLC7A5, SLC7A5P2, SLCO2A1, SNORD99, STC2, TGFA, THBS1 (PMID 34831106)
- FH, G6PC1, GYS2, PGLS, PHKA1, PHKB, PHKG1, RPE (PMID 31121516)
- NAIP, TNF, TNFRSF1B, TNFRSF25, TNFRSF9, TP53BP2, TRAF3, XIAP (PMID 33312107)
- ATF4, ATF6, DDIT3, EIF2AK3, HSPA5 (PMID 38134982)
- GREB1, MGP, MYB, MYB-AS1, PGR (PMID 28591870)
- GRM3, PLA2G4E, RASGRP2 (PMID 34774955)
- ANGPTL4, PDK4 (PMID 34627044)
- CYP11B1, CYP17A1 (PMID 38966215)
- CYP19A1, STAR (PMID 33753083)
- IL6, CXCL8 (PMID 39059691)
- NPPA, NPPB (PMID 34023961)
- CCND2 (PMID 37717640)
- DNMT1 (PMID 31601247)
- POLB (PMID 31875995)
- SOD2 (PMID 32023790)

Bisphenol F results in decreased methylation of gene:
- ADAMTS20, ADGRL3, ALKBH7, ALPK2, ANKRD22, ANKRD40CL, ANKRD6, CCDC198, CD83, CDC37L1, COL22A1, DNTTIP2, DPP10, EGF, ELMO1, EYA3, FBRSL1, FIRRM, GAD2, GARIN2, GNG2, HEPACAM2, ING5, INTS1, KCNIP4, KCNMB2, KLHL21, L3MBTL4, LIAT1, LINC02774, LRIT1, MAP2K7, MYOZ2, MYRIP, OPCML, OR2T1, PARN, PDXK, PPM1F, R3HDM2, RFWD3, SEMA3A, SERTAD4BP, SLCO1B3, SPICE1, STAP1, TENM3, TNFSF13B, TPP1, TRAPPC12, USP29, VSIG10L, WDR26, ZBTB18, ZDHHC14, ZNF705B (PMID 31601247)
- ANGPT2, BCL2, BDNF, EGFR, FN1, IL10RB, IL12RB1, IL12RB2, IL13RA1, IL13RA2, IL15, IL15RA, IL21R, IL23R, IL2RA, IL33, IL4, IL4R, IL6ST, IL7, JAK1, JAK2, JAK3, KITLG, LAMC2, MTOR, NFKB1, NTF4, NTRK1, PIAS1, SOCS5, STAT1, STAT3, STAT5B, SYK, TP53, TYK2, YWHAE (PMID 38338858)
- CSF1, ERBB2, IL23A, IL2RB, IL31RA, RELA (PMID 38338861)

Bisphenol F results in decreased expression of mRNA:
- AHNAK, ANXA1, ASNSP3, C12orf42, CABP7, CDYLP1, CHRND, CLC, CYP26A1, DAZL, DDX43, ECEL1P1, ECEL1P2, FAM153A, FOLR1, GREB1L, H2BW2, HIF1A-AS2, HSF4, IGFBP5, IMMTP1, KLHDC1, LIX1, LMO1, MAGEB17, MESTIT1, MIR302B, NCR1, NPPB, OTX2, RDH8, RN7SL569P, RPSAP61, RTP1, SCNN1G, SFTA1P, SHLD2P3 (PMID 33476716)
- AKR1C2, ATP5ME, ETNK2, FGFBP1, H2AC6, IGFL2-AS1, MUC1, MT-ND3, NDUFA1, S100A2, S100A8, S100A9, SAA1, SAA2, SCNN1B, SOD2, SYT8, TSC22D3, WFDC21P (PMID 38568856)
- AIFM1, CASP1, CASP4, CD40, CD40LG, CD70, FAS, GADD45A, TNFRSF9 (PMID 33312107)
- ALDH1A3, EPAS1, HCAR3, PSCA, SEMA5A (PMID 28591870)
- LGR5, MEOX1, SLC2A12, SOX4 (PMID 34831106)
- GCK, HK3, PRPS1L1 (PMID 31121516)
- MUTYH, TP53 (PMID 31875995)
- EGR1 (PMID 34774955)
- TET1 (PMID 31601247)

Bisphenol F results in increased methylation of gene:
- ABCE1, ADAMTS6, ADARB2, AKAP12, ARHGEF38, ATP5MF-PTCD1, BBS5, CA7, CALN1, CASZ1, CBLN1, CELF2, CEP128, CFAP100, CLIC6, CNOT1, CREB3L2, DAXX, DIAPH2, DIPK1A, DNM2, DOCK4, EGFEM1P, FFAR4, FRMD1, GNL1, GPC5, GPHN, GRK3, GUSBP5, HMGCR, KCNH8, KIF3B, KSR2, KTN1, LHX4, LRCH2, MAN1A1, MIR548H3, MOG, NBPF10, OLFM3, PARVB, PBX3, PRDM13, PTPRN2, RDM1, RERE, ROBO2, RTN1, SFMBT1, SGCZ, SLC30A5, SMPX, SNHG7, SNRPB, SOX14, SP100, TBC1D31, TLE4, TMEM74B, TNFSF14, WWC1, ZFP14 (PMID 31601247)
- FGF13 (PMID 38898774)

Bisphenol F results in increased activity of protein:
- CASP1, CASP8, CASP9, P2RX7 (PMID 33916708)
- ESR1, NFE2L2 (PMID 36534918)
- ACHE (PMID 29079494)
- ESRRG (PMID 31127318)

Bisphenol F results in decreased activity of protein:
- SLC22A8, SLCO1B1 (PMID 27989701)
- CASP3 (PMID 39929295)
- CYP1A2 (PMID 33312107)

Bisphenol F results in decreased expression of protein:
- ESR2, GPER1 (PMID 34831106)
- CDH1 (PMID 28808208)
- ESR1 (PMID 31995776)

Bisphenol F binds to protein:
- ESR1, ESR2 (PMID 31836225)
- GPER1 (PMID 34328988)

Bisphenol F results in increased expression of:
- CYP1A1, UGT1A1 (PMID 31207516)

Bisphenol F results in increased phosphorylation of protein:
- EIF2S1 (PMID 33431410)
- IGF1R (PMID 37717640)

Bisphenol F results in decreased phosphorylation of protein:
- DNM1L (PMID 34023961)

Bisphenol F results in increased secretion of protein:
- INS (PMID 35457000)

Interactions in context:
- [bisphenol F co-treated with Fulvestrant] results in increased methylation of AACS gene (PMID 31601247)
- [INS protein co-treated with Dexamethasone co-treated with 1-Methyl-3-isobutylxanthine co-treated with Indomethacin co-treated with bisphenol F] results in increased expression of AAMDC mRNA (PMID 28628672)
- [bisphenol F co-treated with Fulvestrant] results in increased methylation of ABAT gene (PMID 31601247)
- [INS protein co-treated with Dexamethasone co-treated with 1-Methyl-3-isobutylxanthine co-treated with Indomethacin co-treated with bisphenol F] results in decreased expression of ABCA11P mRNA (PMID 28628672)
- [bisphenol F co-treated with Fulvestrant] results in decreased methylation of ABCA4 gene (PMID 31601247)
- [bisphenol F co-treated with Fulvestrant] results in increased methylation of ABCB4 gene (PMID 31601247)
- [INS protein co-treated with Dexamethasone co-treated with 1-Methyl-3-isobutylxanthine co-treated with Indomethacin co-treated with bisphenol F] results in increased expression of ABCB9 mRNA (PMID 28628672)
- [INS protein co-treated with Dexamethasone co-treated with 1-Methyl-3-isobutylxanthine co-treated with Indomethacin co-treated with bisphenol F] results in decreased expression of ABCC3 mRNA (PMID 28628672)
- [INS protein co-treated with Dexamethasone co-treated with 1-Methyl-3-isobutylxanthine co-treated with Indomethacin co-treated with bisphenol F] results in decreased expression of ABCF1 mRNA (PMID 28628672)
- [INS protein co-treated with Dexamethasone co-treated with 1-Methyl-3-isobutylxanthine co-treated with Indomethacin co-treated with bisphenol F] results in decreased expression of ABHD2 mRNA (PMID 28628672)
- [INS protein co-treated with Dexamethasone co-treated with 1-Methyl-3-isobutylxanthine co-treated with Indomethacin co-treated with bisphenol F] results in increased expression of ABI3 mRNA (PMID 28628672)
- [INS protein co-treated with Dexamethasone co-treated with 1-Methyl-3-isobutylxanthine co-treated with Indomethacin co-treated with bisphenol F] results in decreased expression of ABL2 mRNA (PMID 28628672)
- [bisphenol F co-treated with Fulvestrant] results in increased methylation of ABLIM3 gene (PMID 31601247)
- [INS protein co-treated with Dexamethasone co-treated with 1-Methyl-3-isobutylxanthine co-treated with Indomethacin co-treated with bisphenol F] results in decreased expression of ACAD9 mRNA (PMID 28628672)
- [INS protein co-treated with Dexamethasone co-treated with 1-Methyl-3-isobutylxanthine co-treated with Indomethacin co-treated with bisphenol F] results in decreased expression of ACAN mRNA (PMID 28628672)
- [INS protein co-treated with Dexamethasone co-treated with 1-Methyl-3-isobutylxanthine co-treated with Indomethacin co-treated with bisphenol F] results in decreased expression of ACAT1 mRNA (PMID 28628672)
- [INS protein co-treated with Dexamethasone co-treated with 1-Methyl-3-isobutylxanthine co-treated with Indomethacin co-treated with bisphenol F] results in decreased expression of ACBD5 mRNA (PMID 28628672)
- [INS protein co-treated with Dexamethasone co-treated with 1-Methyl-3-isobutylxanthine co-treated with Indomethacin co-treated with bisphenol F] results in increased expression of ACBD7 mRNA (PMID 28628672)
- [INS protein co-treated with Dexamethasone co-treated with 1-Methyl-3-isobutylxanthine co-treated with Indomethacin co-treated with bisphenol F] results in decreased expression of ACIN1 mRNA (PMID 28628672)
- [bisphenol F co-treated with Fulvestrant] results in decreased methylation of ACKR3 gene (PMID 31601247)
- [INS protein co-treated with Dexamethasone co-treated with 1-Methyl-3-isobutylxanthine co-treated with Indomethacin co-treated with bisphenol F] results in increased expression of ACOT11 mRNA (PMID 28628672)
- [INS protein co-treated with Dexamethasone co-treated with 1-Methyl-3-isobutylxanthine co-treated with Indomethacin co-treated with bisphenol F] results in decreased expression of ACOT7 mRNA (PMID 28628672)
- [INS protein co-treated with Dexamethasone co-treated with 1-Methyl-3-isobutylxanthine co-treated with Indomethacin co-treated with bisphenol F] results in decreased expression of ACSL1 mRNA (PMID 28628672)
- [bisphenol F co-treated with Fulvestrant] results in decreased methylation of ACSL6 gene (PMID 31601247)
- [INS protein co-treated with Dexamethasone co-treated with 1-Methyl-3-isobutylxanthine co-treated with Indomethacin co-treated with bisphenol F] results in increased expression of ACTR1A mRNA (PMID 28628672)
- [INS protein co-treated with Dexamethasone co-treated with 1-Methyl-3-isobutylxanthine co-treated with Indomethacin co-treated with bisphenol F] results in increased expression of ACTR2 mRNA (PMID 28628672)
- [INS protein co-treated with Dexamethasone co-treated with 1-Methyl-3-isobutylxanthine co-treated with Indomethacin co-treated with bisphenol F] results in increased expression of ACTR6 mRNA (PMID 28628672)
- [INS protein co-treated with Dexamethasone co-treated with 1-Methyl-3-isobutylxanthine co-treated with Indomethacin co-treated with bisphenol F] results in increased expression of ADA mRNA (PMID 28628672)
- [INS protein co-treated with Dexamethasone co-treated with 1-Methyl-3-isobutylxanthine co-treated with Indomethacin co-treated with bisphenol F] results in increased expression of ADAM17 mRNA (PMID 28628672)
- [bisphenol F co-treated with Fulvestrant] results in decreased methylation of ADAMTS3 gene (PMID 31601247)
- [bisphenol F co-treated with Fulvestrant] results in decreased methylation of ADAMTS5 gene (PMID 31601247)
- [INS protein co-treated with Dexamethasone co-treated with 1-Methyl-3-isobutylxanthine co-treated with Indomethacin co-treated with bisphenol F] results in decreased expression of ADAMTSL1 mRNA (PMID 28628672)
- [bisphenol F co-treated with Fulvestrant] results in increased methylation of ADAP1 gene (PMID 31601247)
- [bisphenol F co-treated with Fulvestrant] results in increased methylation of ADARB2 gene (PMID 31601247)
- [INS protein co-treated with Dexamethasone co-treated with 1-Methyl-3-isobutylxanthine co-treated with Indomethacin co-treated with bisphenol F] results in decreased expression of ADCY4 mRNA (PMID 28628672)
- [INS protein co-treated with Dexamethasone co-treated with 1-Methyl-3-isobutylxanthine co-treated with Indomethacin co-treated with bisphenol F] results in decreased expression of ADCY6 mRNA (PMID 28628672)
- [bisphenol F co-treated with Fulvestrant] results in decreased methylation of ADGRV1 gene (PMID 31601247)
- [INS protein co-treated with Dexamethasone co-treated with 1-Methyl-3-isobutylxanthine co-treated with Indomethacin co-treated with bisphenol F] results in increased expression of ADO mRNA (PMID 28628672)
- [bisphenol F co-treated with Fulvestrant] results in increased methylation of ADORA1 gene (PMID 31601247)
- [INS protein co-treated with Dexamethasone co-treated with 1-Methyl-3-isobutylxanthine co-treated with Indomethacin co-treated with bisphenol F] results in decreased expression of ADPGK mRNA (PMID 28628672)
- [INS protein co-treated with Dexamethasone co-treated with 1-Methyl-3-isobutylxanthine co-treated with Indomethacin co-treated with bisphenol F] results in increased expression of ADRA2A mRNA (PMID 28628672)
- [INS protein co-treated with Dexamethasone co-treated with 1-Methyl-3-isobutylxanthine co-treated with Indomethacin co-treated with bisphenol F] results in decreased expression of AFF1 mRNA (PMID 28628672)
- [INS protein co-treated with Dexamethasone co-treated with 1-Methyl-3-isobutylxanthine co-treated with Indomethacin co-treated with bisphenol F] results in decreased expression of AFF4 mRNA (PMID 28628672)
- [INS protein co-treated with Dexamethasone co-treated with 1-Methyl-3-isobutylxanthine co-treated with Indomethacin co-treated with bisphenol F] results in decreased expression of AFG3L1P mRNA (PMID 28628672)
- [INS protein co-treated with Dexamethasone co-treated with 1-Methyl-3-isobutylxanthine co-treated with Indomethacin co-treated with bisphenol F] results in decreased expression of AFG3L2 mRNA (PMID 28628672)
- [bisphenol F co-treated with Fulvestrant] results in increased methylation of AFTPH gene (PMID 31601247)
- [INS protein co-treated with Dexamethasone co-treated with 1-Methyl-3-isobutylxanthine co-treated with Indomethacin co-treated with bisphenol F] results in increased expression of AFTPH mRNA (PMID 28628672)
- [INS protein co-treated with Dexamethasone co-treated with 1-Methyl-3-isobutylxanthine co-treated with Indomethacin co-treated with bisphenol F] results in decreased expression of AGAP7P mRNA (PMID 28628672)
- [INS protein co-treated with Dexamethasone co-treated with 1-Methyl-3-isobutylxanthine co-treated with Indomethacin co-treated with bisphenol F] results in decreased expression of AGO2 mRNA (PMID 28628672)
- [INS protein co-treated with Dexamethasone co-treated with 1-Methyl-3-isobutylxanthine co-treated with Indomethacin co-treated with bisphenol F] results in increased expression of AGPAT1 mRNA (PMID 28628672)
- [bisphenol F co-treated with Fulvestrant] results in increased methylation of AGPAT3 gene (PMID 31601247)
- [INS protein co-treated with Dexamethasone co-treated with 1-Methyl-3-isobutylxanthine co-treated with Indomethacin co-treated with bisphenol F] results in decreased expression of AGPAT9 mRNA (PMID 28628672)
- [INS protein co-treated with Dexamethasone co-treated with 1-Methyl-3-isobutylxanthine co-treated with Indomethacin co-treated with bisphenol F] results in increased expression of AGPS mRNA (PMID 28628672)
- [INS protein co-treated with Dexamethasone co-treated with 1-Methyl-3-isobutylxanthine co-treated with Indomethacin co-treated with bisphenol F] results in decreased expression of AGRN mRNA (PMID 28628672)
- [INS protein co-treated with Dexamethasone co-treated with 1-Methyl-3-isobutylxanthine co-treated with Indomethacin co-treated with bisphenol F] results in increased expression of AHCYL1 mRNA (PMID 28628672)
- [INS protein co-treated with Dexamethasone co-treated with 1-Methyl-3-isobutylxanthine co-treated with Indomethacin co-treated with bisphenol F] results in decreased expression of AHNAK mRNA (PMID 28628672)
- [INS protein co-treated with Dexamethasone co-treated with 1-Methyl-3-isobutylxanthine co-treated with Indomethacin co-treated with bisphenol F] results in decreased expression of AHNAK2 mRNA (PMID 28628672)
- [INS protein co-treated with Dexamethasone co-treated with 1-Methyl-3-isobutylxanthine co-treated with Indomethacin co-treated with bisphenol F] results in decreased expression of AHSA2 mRNA (PMID 28628672)
- [INS protein co-treated with Dexamethasone co-treated with 1-Methyl-3-isobutylxanthine co-treated with Indomethacin co-treated with bisphenol F] results in decreased expression of AIDA mRNA (PMID 28628672)
- [INS protein co-treated with Dexamethasone co-treated with 1-Methyl-3-isobutylxanthine co-treated with Indomethacin co-treated with bisphenol F] results in increased expression of AIP mRNA (PMID 28628672)
- [INS protein co-treated with Dexamethasone co-treated with 1-Methyl-3-isobutylxanthine co-treated with Indomethacin co-treated with bisphenol F] results in decreased expression of AK3 mRNA (PMID 28628672)
- [INS protein co-treated with Dexamethasone co-treated with 1-Methyl-3-isobutylxanthine co-treated with Indomethacin co-treated with bisphenol F] results in increased expression of AK4 mRNA (PMID 28628672)
- [INS protein co-treated with Dexamethasone co-treated with 1-Methyl-3-isobutylxanthine co-treated with Indomethacin co-treated with bisphenol F] results in decreased expression of AKAP10 mRNA (PMID 28628672)
- [bisphenol F co-treated with Fulvestrant] results in increased methylation of AKAP12 gene (PMID 31601247)
- [INS protein co-treated with Dexamethasone co-treated with 1-Methyl-3-isobutylxanthine co-treated with Indomethacin co-treated with bisphenol F] results in decreased expression of AKAP12 mRNA (PMID 28628672)
- [bisphenol F co-treated with Fulvestrant] results in increased methylation of AKAP13 gene (PMID 31601247)
- [bisphenol F co-treated with Fulvestrant] results in decreased methylation of AKAP9 gene (PMID 31601247)
- [INS protein co-treated with Dexamethasone co-treated with 1-Methyl-3-isobutylxanthine co-treated with Indomethacin co-treated with bisphenol F] results in increased expression of AKIRIN1 mRNA (PMID 28628672)
- [INS protein co-treated with Dexamethasone co-treated with 1-Methyl-3-isobutylxanthine co-treated with Indomethacin co-treated with bisphenol F] results in decreased expression of AKR1A1 mRNA (PMID 28628672)
- [bisphenol F co-treated with Fulvestrant] results in increased methylation of ALDH16A1 gene (PMID 31601247)
- [INS protein co-treated with Dexamethasone co-treated with 1-Methyl-3-isobutylxanthine co-treated with Indomethacin co-treated with bisphenol F] results in increased expression of ALDH1A3 mRNA (PMID 28628672)
- [bisphenol F co-treated with Fulvestrant] results in increased methylation of ALDH3B1 gene (PMID 31601247)
- [INS protein co-treated with Dexamethasone co-treated with 1-Methyl-3-isobutylxanthine co-treated with Indomethacin co-treated with bisphenol F] results in increased expression of ALDH4A1 mRNA (PMID 28628672)
- [bisphenol F co-treated with Fulvestrant] results in increased methylation of ALDH9A1 gene (PMID 31601247)
- [bisphenol F co-treated with Fulvestrant] results in increased methylation of ALG12 gene (PMID 31601247)
- [INS protein co-treated with Dexamethasone co-treated with 1-Methyl-3-isobutylxanthine co-treated with Indomethacin co-treated with bisphenol F] results in decreased expression of ALG3 mRNA (PMID 28628672)
- [INS protein co-treated with Dexamethasone co-treated with 1-Methyl-3-isobutylxanthine co-treated with Indomethacin co-treated with bisphenol F] results in decreased expression of ALPK1 mRNA (PMID 28628672)
- [bisphenol F co-treated with Fulvestrant] results in decreased methylation of ALPK2 gene (PMID 31601247)
- [INS protein co-treated with Dexamethasone co-treated with 1-Methyl-3-isobutylxanthine co-treated with Indomethacin co-treated with bisphenol F] results in increased expression of ALYREF mRNA (PMID 28628672)
- [bisphenol F co-treated with Fulvestrant] results in increased methylation of AMACR gene (PMID 31601247)
- [INS protein co-treated with Dexamethasone co-treated with 1-Methyl-3-isobutylxanthine co-treated with Indomethacin co-treated with bisphenol F] results in increased expression of AMIGO3 mRNA (PMID 28628672)
- [bisphenol F co-treated with Fulvestrant] results in decreased methylation of AMOTL2 gene (PMID 31601247)
- [INS protein co-treated with Dexamethasone co-treated with 1-Methyl-3-isobutylxanthine co-treated with Indomethacin co-treated with bisphenol F] results in decreased expression of AMPD2 mRNA (PMID 28628672)
- [bisphenol F co-treated with Fulvestrant] results in increased methylation of AMPD3 gene (PMID 31601247)
- [INS protein co-treated with Dexamethasone co-treated with 1-Methyl-3-isobutylxanthine co-treated with Indomethacin co-treated with bisphenol F] results in decreased expression of AMT mRNA (PMID 28628672)
- [bisphenol F co-treated with Fulvestrant] results in decreased methylation of AMY2A gene (PMID 31601247)
- [INS protein co-treated with Dexamethasone co-treated with 1-Methyl-3-isobutylxanthine co-treated with Indomethacin co-treated with bisphenol F] affects the expression of ANAPC1 mRNA (PMID 28628672)
